# Terpendole G
KEGG compound C20586

## Properties
  Formula: C28H37NO4
  Exact mass: 451.2723
  Mol weight: 451.60

## Reactions
  Paspaline B <=> Terpendole G (R10372)
  Terpendole E <=> Terpendole G (R10405)
  Terpendole G <=> Terpendole B (R10406)

## Pathways
  Indole diterpene alkaloid biosynthesis (map00403)
  Biosynthesis of secondary metabolites (map01110)

## Cross-references
  PubChem: 172232323
  ChEBI: 144401
